Reveromycin biosynthetic gene cluster (DoBISCUIT)

Organism: Actinacidiphila reveromycinica; strain SN-593

Genes, in cluster order
- Rever_00010 (Rever_00010, AB568601 909-1, -): 
- Rever_00020 (Rever_00020, AB568601 1637-954, -): 
  note: orf-3
  PMID 21642985: Reveromycin A biosynthesis uses RevG and RevJ for stereospecific spiroacetal formation. (Nat Chem Biol. , 2011) Curator's comment: Δorf1及びΔorf(-1)はreveromycinの生産に影響しなかった。従って、これらの遺伝子はreveromycinの生産に関与していないと考えられる。また、これらの遺伝子の上流領域にあるorf(-2)-orf(-4)及び下流領域にあるorf(2)-orf(8)も、配列解析により、reveromycinの生合成に関与しないと予想される。
- Rever_00030 (Rever_00030, AB568601 2899-1874, -): 
  note: orf-2
  PMID 21642985: Reveromycin A biosynthesis uses RevG and RevJ for stereospecific spiroacetal formation. (Nat Chem Biol. , 2011) Curator's comment: Δorf1及びΔorf(-1)はreveromycinの生産に影響しなかった。従って、これらの遺伝子はreveromycinの生産に関与していないと考えられる。また、これらの遺伝子の上流領域にあるorf(-2)-orf(-4)及び下流領域にあるorf(2)-orf(8)も、配列解析により、reveromycinの生合成に関与しないと予想される。
- Rever_00040 (Rever_00040, AB568601 3134-3793, +): 
  note: orf-1
  PMID 21642985: Reveromycin A biosynthesis uses RevG and RevJ for stereospecific spiroacetal formation. (Nat Chem Biol. , 2011) Curator's comment: Δorf1及びΔorf(-1)はreveromycinの生産に影響しなかった。従って、これらの遺伝子はreveromycinの生産に関与していないと考えられる。また、これらの遺伝子の上流領域にあるorf(-2)-orf(-4)及び下流領域にあるorf(2)-orf(8)も、配列解析により、reveromycinの生合成に関与しないと予想される。
- revO dctA (Rever_00050, AB568601 4375-5676, +): putative C4-dicarboxylate transport protein. 5.1 general function
  PMID 21642985: Reveromycin A biosynthesis uses RevG and RevJ for stereospecific spiroacetal formation. (Nat Chem Biol. , 2011) Curator's comment: 配列解析によりrevOのfunctionをTransporterとしている。また、revO、revP、revQでRegulator and transporterとしている。実験情報は無し。 Related Reference ACC P0A830 PmId PMID 10482502: Inactivation and regulation of the aerobic C(4)-dicarboxylate transport (dctA) gene of Escherichia coli. (J Bacteriol. , 1999) Curator's comment: Blast 88th, id46%, 1e-102 Escherichia coli_dctA Aerobic C4-dicarboxylate transport protein aerobic C(4)-dicarboxylate transporter (DctA)の遺伝子(dctA)を不活性化したところ、fumarate や malateを炭素源としては増殖できなくなり、succinateでは増殖が低下した。Fumarateの取り込みが壊され、succinateの輸送が低下していることも見た。遺伝子制御についても調べている。 ACC P20672 PmId PMID 2793824: ( , ) PMID 2551890: ( , ) PMID 2134335: ( , ) PMID 8232193: ( , ) Curator's comment: Blast 162nd, id47%, 3e-97 Rhizobium meliloti(Sinorhizobium meliloti)_dctA C4-dicarboxylate transport protein dctAの制御機構(PMID: 2793824)、dctAへのTn5挿入変異株ではC4-dicarboxylate transportが欠損し、dctAを相補することによって回復すること(PMID: 2551890)、 DctAのアミノ酸配列から推測される特徴(PMID: 2134335)、membrane topology (PMID: 8232193)が調べられている。
- revP (Rever_00060, AB568601 6399-5725, -): putative GntR family transcriptional regulator. 4.1 transcriptional regulator
  PMID 21642985: Reveromycin A biosynthesis uses RevG and RevJ for stereospecific spiroacetal formation. (Nat Chem Biol. , 2011) Curator's comment: 配列解析によりrevPのfunctionをTranscriptional regulatorとしている。また、revO、revP、revQでRegulator and transporterとしている。実験情報は無し。 Related Reference ACC Q84II9 PmId Curator's comment: Blast 385th, id29%, 1e-14 Janthinobacterium sp. J3_carR Regulatory protein カルバゾール分解に関与するcarオペロンのRegulatorとしてGntR family tanscriptional regulatorのCarRを推測(PMID: 15277751)。CarRがcarオペロンの上流域に結合。リプレッサーとして直接的にcarオペロンの転写を制御することを証明。(PMID: 16455652)
- revQ (Rever_00070, AB568601 7424-6591, -): putative transcriptional regulator. SARP family; 4.1 transcriptional regulator
  PMID 21642985: Reveromycin A biosynthesis uses RevG and RevJ for stereospecific spiroacetal formation. (Nat Chem Biol. , 2011) Curator's comment: 配列解析によりrevQのfunctionをTranscriptional regulatorとしている。また、revO、revP、revQでRegulator and transporterとしている。実験情報は無し。 Related Reference ACC Q83X29 PmId PMID 12791134: The large linear plasmid pSLA2-L of Streptomyces rochei has an unusually condensed gene organization for secondary metabolism. (Mol Microbiol. , 2003) PMID 20378964: Regulation of lankamycin biosynthesis in Streptomyces rochei by two SARP genes, srrY and srrZ. (Biosci Biotechnol Biochem. , 2010) Curator's comment: Blast 18th, id48%, 6e-53 Streptomyces rochei_srrY SARP family regulator SrrY --- [PMID: 12791134](2003) ORF75: SARP family regulatory protein Gene disruptionからLankacidin, Lankamycin産生に不可欠と確認。 conserved DNA-binding motifsのalignment fig.あり。 --- [PMID: 20378964](2010) 上記論文と同じ著者ら。 srrY geneはsrrZ mutantで転写されたが、srrZ geneはsrrY mutantで転写されなかった。 SrrY proteinは特異的にsrrZの promoter regionに結合することを確認。 srrZの相補はsrrY mutantにおいてlankamycin産生を回復した。 --->SARP gene srrYはpositive mannerでsecond SARP gene srrZの発現を直接的に制御する。 ACC Q9XCC4 PmId PMID 11985721: Differential roles of two SARP-encoding regulatory genes during tylosin biosynthesis. (Mol Microbiol. , 2002) PMID 16942604: Regulation of tylosin biosynthesis involving 'SARP-helper' activity. (Mol Microbiol. , 2006) Curator's comment: Blast 7th, id48%, 5e-55 Streptomyces fradiae_tylS Hypothetical pathway specific regulatory protein TylS --- [P
- revR (Rever_00080, AB568601 8942-7941, -): putative beta-ketoacyl synthase. 2.1 modification addition of extender units
  PMID 21642985: Reveromycin A biosynthesis uses RevG and RevJ for stereospecific spiroacetal formation. (Nat Chem Biol. , 2011) Curator's comment: 配列解析によりrevRのfunctionを3-oxoacyl-ACP synthaseとしている。また、revR、revS、revTで2-alkylmalonyl-CoA biosynthesisとしている。実験情報は無し。 Related Reference ACC B1GSM6 NITE Bena_00160 PmId PMID 17439117: Molecular analysis of the benastatin biosynthetic pathway and genetic engineering of altered fatty acid-polyketide hybrids. (J Am Chem Soc. , 2007) PMID 19047004: Ketosynthase III as a gateway to engineering the biosynthesis of antitumoral benastatin derivatives. (J Biotechnol. , 2009) Curator's comment: Blast 19th, id55%, 6e-93 Streptomyces sp. A2991200_fabH BenQ protein --- [PMID:17439117](2007) Benastatin A and B生合成をコードする全遺伝子座のクローニング、シークエンス。 flanking regionsの削除とS. albus, S. lividansでの異種性発現によってclusterが同定されている。 BenQ: ketoacylsynthase III (KASIII) benQの不活化、相補実験あり。 benQを欠いたmutantは知られたbenastatinsを非産生。 代わりに新規化合物を産生。これらをNMR解析。 starterとしてhexanoateの代わりに直鎖butyrate or 分枝鎖isohexanoateが利用されている。 よってBenQはstarter unit選択の決定因子である。 また、短い直鎖starter unitが利用されたときにpolyketide骨格の長さが伸長され、griseorhodin and fredericamycinで提唱された経路中間体の形成が暗示された。 -- [PMID:19047004](2009) KAS IIIとしてのBenQの機能をactive site cysteineのpoint mutationにより実験的に証明。 ?benQ mutantでは直鎖butyryl-CoAと分枝鎖isohexanoyl-CoAがstarter位置にある派生体が得られ、これは内在性FASのFabHに由来すると考えられている。 一方、通常のpentyl基のあるbenastatinsはBenQを備えた株で独占的に検出された。 ?benQ mutantはalnumycin生合成gene cluster由来のbutyrate starter unit生合成genesで補完されると、butyrate-primed hexacyclic benastati
- revS (Rever_00090, AB568601 10681-8942, -): putative carboxylic acid--ACP ligase putative acyl-ACP synthetase. 2.1 modification addition of extender units
  PMID 21642985: Reveromycin A biosynthesis uses RevG and RevJ for stereospecific spiroacetal formation. (Nat Chem Biol. , 2011) Curator's comment: 配列解析によりrevSのfunctionをCoA ligaseとしている。また、revR、revS、revTで2-alkylmalonyl-CoA biosynthesisとしている。実験情報は無し。 Related Reference ACC Q6E7K9 PmId PMID 15217615: Structure and biosynthesis of the jamaicamides, new mixed polyketide-peptide neurotoxins from the marine cyanobacterium Lyngbya majuscula. (Chem Biol. , 2004) Curator's comment: Blast 56th, id40%, 1e-111 Lyngbya majuscula JamA jamaicamides A-Cを分離し、構造解明、生物学的特性の調査。 さらにjamaicamides生合成gene clusterを同定。 JamA (592aa): hexanoyl-ACP synthetase His fusion proteinとして過剰発現、精製したJamAを用いて、7つの基質に対するATP-PPi Exchange活性測定を実施。5-hexynoic and 5-hexenoic acidを基質として著しく好んだ。
- revT (Rever_00100, AB568601 12050-10719, -): putative crotonyl-CoA reductase. 2.1 modification addition of extender units; EC 1.3.1.-
  PMID 21642985: Reveromycin A biosynthesis uses RevG and RevJ for stereospecific spiroacetal formation. (Nat Chem Biol. , 2011) Curator's comment: 配列解析によりrevTのfunctionをCoA reductase/carboxylaseとしている。また、revR、revS、revTで2-alkylmalonyl-CoA biosynthesisとしている。実験情報は無し。 Related Reference ACC Q53865 PmId PMID 8521864: Purification of crotonyl-CoA reductase from Streptomyces collinus and cloning, sequencing and expression of the corresponding gene in Escherichia coli. (Eur J Biochem. , 1995) Curator's comment: 43rd(Q53865) 49%, 1e-118 Streptomyces collinus_ccr Crotonyl CoA reductase 分子量からおそらくhomodimerで機能していると考えられる。 E.coliでcloning、発現、精製し、活性をみている。crotonyl-CoAとenoyl-CoA(C4)には高い基質特異性を見せるが、enoyl-CoA thioester, acryloyl-CoAのような短鎖(C3)には測定可能な活性はみられなかった。 ACC Q9RNU6 PmId PMID 10542184: Role of crotonyl coenzyme A reductase in determining the ratio of polyketides monensin A and monensin B produced by Streptomyces cinnamonensis. (J Bacteriol. , 1999) Curator's comment: 55th(Q9RNU6) 50%, 1e-116 Streptomyces cinnamonensis_ccr Crotonyl-CoA reductase S. cinnamonensis_ccr、そのS. cinnamonensisで異種性発現させたS. collinus_ccr、ccr-disrupted mutantなどでCCR activity測定あり。 monensin A/monensin Bの比率は、CCR活性のレベルと、CCRの基質であるcrotonyl-CoAの両方に依存する。 ACC B8XVS5 PmId PMID 17548827: Synthesis of C5-dicarboxylic acids from C2-units involving crotonyl-CoA carboxylase/reductase: the ethylmalonyl-CoA pathway. (Proc Natl Acad Sci U S A. , 2007) PMID 19458256: Carboxylation mechanism and stereochemistry of crotonyl-CoA carboxylase/reductase
- revA (Rever_00110, AB568601 12672-28304, +): polyketide synthase. 1.1 PKS
  modules and substrates: 4 butylmalonyl-CoA; isopentylmalonyl-CoA; pentylmalonyl-CoA; hexylmalonyl-CoA; 5 malonyl-CoA; 6 malonyl-CoA
  domain order (lower case is inactive): KS - AT - KR - ACP - KS - AT - DH - ER - KR - ACP - KS - AT - KR - ACP
  PMID 21642985: Reveromycin A biosynthesis uses RevG and RevJ for stereospecific spiroacetal formation. (Nat Chem Biol. , 2011) Curator's comment: Reveromycinの4つのPKS(RevA,RevB,RevC,RevD)は1つのloading moduleと12のextension moduleからなり、これらが恐らく13回の脱炭酸縮合反応を触媒する。 ΔrevCΔrevDでは、Reveromycinが全く生合成されなくなった。ΔrevCΔrevDにReveromycinの推定中間体を与えると、Reveromycinの生合成能が復活した。 従って、revCとrevDはReveromycinの生合成に不可欠である。 revBと登録されているが、本論文のrevAに相当すると推測される。
- revB (Rever_00120, AB568601 28332-39506, +): polyketide synthase. 1.1 PKS
  modules and substrates: 7 methylmalonyl-CoA; 8 malonyl-CoA
  domain order (lower case is inactive): KS - AT - DH - ER - KR - ACP - KS - AT - KR - ACP
  PMID 21642985: Reveromycin A biosynthesis uses RevG and RevJ for stereospecific spiroacetal formation. (Nat Chem Biol. , 2011) Curator's comment: Reveromycinの4つのPKS(RevA,RevB,RevC,RevD)は1つのloading moduleと12のextension moduleからなり、これらが恐らく13回の脱炭酸縮合反応を触媒する。 ΔrevCΔrevDでは、Reveromycinが全く生合成されなくなった。ΔrevCΔrevDにReveromycinの推定中間体を与えると、Reveromycinの生合成能が復活した。 従って、revCとrevDはReveromycinの生合成に不可欠である。 revCと登録されているが、本論文のrevBに相当すると推測される。
- revE (Rever_00130, AB568601 39521-40624, +): putative aryl-alcohol dehydrogenase putative benzyl alcohol dehydrogenase. 5.1 general function; EC 1.1.1.90
  PMID 21642985: Reveromycin A biosynthesis uses RevG and RevJ for stereospecific spiroacetal formation. (Nat Chem Biol. , 2011) Curator's comment: 配列解析によりrevEのfunctionをdehydrogenaseとしている。また、revE〜revNでPost-PKS modificationとしている。実験情報は無し。 Related Reference ACC P39849 PmId PMID 8496150: Kinetic studies on benzyl alcohol dehydrogenase encoded by TOL plasmid pWWO. A member of the zinc-containing long chain alcohol dehydrogenase family. (J Biol Chem. , 1993) Curator's comment: 45th, id43%, 6e-78 Pseudomonas putida_xylB Aryl-alcohol dehydrogenase(EC 1.1.1.90) encoded on Plasmid TOL pWW0, pWW53 benzyl alcohol dehydrogenase activity 100mM glycine存在下で Km (NAD+) = 195 +/- 10 microM Km (benzyl alcohol) = 155 +/- 8 microM Vmax = 320 +/- 15 micromol min-1 mg-1 ACC Q2Z1W5 PmId PMID 16292529: Characterization of four Rhodococcus alcohol dehydrogenase genes responsible for the oxidation of aromatic alcohols. (Appl Microbiol Biotechnol. , 2006) Curator's comment: 58th, id45%, 2e-74 Rhodococcus erythropolis_adhA Aryl-alcohol dehydrogenase(EC 1.1.1.90) Rhodococcus erythropolis PR4_Aryl-alcohol dehydrogenase (adhA) PR4 adhA, adhB, adhC genes ぞれぞれphnN(aldehyde dehydrogenase)と一緒にプラスミドに組み込んでE. coliで発現 芳香族アルコール(1,4-dihydroxylnaphthalene, 2-hydroxymethyl-6-methylnaphthalene, 2-hydroxymethylnaphthalene, 2-,3-methoxybenzyl alcohol, 3-chlorobenzyl alchol)について活性が見られたが、1,4-dihydroxylnaphthalene以外はR. opacus TKN14のxylBと比較して低い。xylBの過剰発現はできず
- revF (Rever_00140, AB568601 40693-42144, +): putative aldehyde dehydrogenase. 5.1 general function; EC 1.2.1.-
  PMID 21642985: Reveromycin A biosynthesis uses RevG and RevJ for stereospecific spiroacetal formation. (Nat Chem Biol. , 2011) Curator's comment: 配列解析によりrevFのfunctionをAldehyde dehydrogenaseとしている。また、revE〜revNでPost-PKS modificationとしている。実験情報は無し。 Related Reference ACC O33455 PmId PMID 9150211: p-Cymene catabolic pathway in Pseudomonas putida F1: cloning and characterization of DNA encoding conversion of p-cymene to p-cumate. (J Bacteriol. , 1997) Curator's comment: 166th, id43%, 2e-91 Pseudomonas putida_cymc P-cumic aldehyde dehydrogenase p-cymeneをp-cumateに変換する酵素をコードしているオペロン、 cym operonを構成する6つの遺伝子産物について。 cymB-cymC-cymAa cymAb-cymD-cymE cymCについては、p-cumic aldehydeをNAD+存在下でp-cumateに変換する活性を確認している。
- revG (Rever_00150, AB568601 42227-43048, +): NAD(+)-dependent reveromycin A1a dehydrogenase. 3.3 modification reduction; EC 1.1.1.-
  PMID 21642985: Reveromycin A biosynthesis uses RevG and RevJ for stereospecific spiroacetal formation. (Nat Chem Biol. , 2011) Curator's comment: ΔrevGではReveromycinを合成することができなくなり、Reveromycin A1aが蓄積した。また、相補株ではReveromycinの生合成が復活した。 精製したRevGは、Reveromycin A1aにおいて、NAD+を使い(NADH+は使わない、最適pHは9.5−10.5付近、活性に金属イオンは必要としない)、ジヒドロキシケトンを生成することが判明した。 RevGの反応産物から、立体構造の異なるスピロアセタール化合物(A3a(18a)とA3b(18b))が非酵素的に生成されるが、Streptomyces sp. SN-593から単離されるReveromycinはA3a(18a)由来のみである。 RevGの反応mixtureに精製RevJを加えたところ、RevJが反応系に存在するときのみスピロアセタール環化反応が効率よく進行し、さらに反応産物の立体構造はすべてA3a(18a)だった。 安定な非環式の前駆体から、スピロアセタール立体構造を構築するkey酵素がdehydroxy ketone synthase(RevG)及びspiroacetal synthase(RevJ)である。
- revH (Rever_00160, AB568601 44641-43118, -): hypothetical protein. 5.4 hypothetical protein
  PMID 21642985: Reveromycin A biosynthesis uses RevG and RevJ for stereospecific spiroacetal formation. (Nat Chem Biol. , 2011) Curator's comment: 配列解析によりrevHのfunctionをMonooxygenaseとしている。また、revE〜revNでPost-PKS modificationとしている。実験情報は無し。
- revI (Rever_00170, AB568601 45877-44684, -): cytochrome P450. C-18 hydroxylate; 3.3 modification reduction
  PMID 21642985: Reveromycin A biosynthesis uses RevG and RevJ for stereospecific spiroacetal formation. (Nat Chem Biol. , 2011) PMID 25258320: Structure-function analyses of cytochrome P450revI involved in reveromycin A biosynthesis and evaluation of the biological activity of its substrate, reveromycin T. (J Biol Chem. , 2014) Curator's comment: [PMID: 21642985] 配列解析によりrevI のfunctionをmonooxygenaseとしている。また、revE〜revN でPost-PKS modificationとしている。実験情報は無し。 --- [PMID: 25258320](2014) revI の遺伝子・動態・構造調査による特徴づけ。 RevI はreveromycin TのC18-hydroxylationを触媒し、reveromycin Aをもたらす。
- revJ (Rever_00180, AB568601 46954-45944, -): cyclase/dehydratase. spiroketal moiety C-15 S-stereochemistry; 3.4 other modification
  PMID 21642985: Reveromycin A biosynthesis uses RevG and RevJ for stereospecific spiroacetal formation. (Nat Chem Biol. , 2011) Curator's comment: ΔrevJではReveromycinの生産物が25%以下になり、相補株では生産能が回復した。 RevGの反応産物から、立体構造の異なるスピロアセタール化合物(A3a(18a)とA3b(18b))が非酵素的に生成されるが、Streotimyces sp. SN-593から単離されるReveromycinはA3a(18a)由来のみである。 RevGの反応mixtureに精製RevJを加えたところ、RevJが反応系に存在するときのみスピロアセタール環化反応が効率よく進行し、さらに反応産物の立体構造はすべてA3a(18a)だった。 安定な非環式の前駆体から、スピロアセタール立体構造を構築するkey酵素がdehydroxy ketone synthase(RevG)及びspiroacetal synthase(RevJ)である。
- revK (Rever_00190, AB568601 47347-48279, +): hypothetical protein. 5.4 hypothetical protein
  PMID 21642985: Reveromycin A biosynthesis uses RevG and RevJ for stereospecific spiroacetal formation. (Nat Chem Biol. , 2011) Curator's comment: 配列解析によりrevKのfunctionをUnknownとしている。また、revE〜revNでPost-PKS modificationとしている。実験情報は無し。
- revL (Rever_00200, AB568601 48311-49384, +): AMP-binding family protein. 5.2 function unknown
  PMID 21642985: Reveromycin A biosynthesis uses RevG and RevJ for stereospecific spiroacetal formation. (Nat Chem Biol. , 2011) Curator's comment: 配列解析によりrevLのfunctionをUnknownとしている。また、revE〜revNでPost-PKS modificationとしている。実験情報は無し。 Family/Domain FD IPR000873 Curator's comment: [IPR000873] AMP-dependent synthetase/ligase (Domain) Pfam> Family: AMP-binding (PF00501)
- revM (Rever_00210, AB568601 49561-50523, +): putative oxidoreductase. 5.1 general function
  PMID 21642985: Reveromycin A biosynthesis uses RevG and RevJ for stereospecific spiroacetal formation. (Nat Chem Biol. , 2011) Curator's comment: 配列解析によりrevMのfunctionをUnknownとしている。また、revE〜revNでPost-PKS modificationとしている。実験情報は無し。 Family/Domain FD IPR013154, IPR013149 Curator's comment: [IPR013154] Alcohol dehydrogenase GroES-like (Domain) [IPR013149] Alcohol dehydrogenase, C-terminal (Domain) function; oxidoreductase activity
- revN (Rever_00220, AB568601 50747-51664, +): putative esterase. 5.1 general function
  PMID 21642985: Reveromycin A biosynthesis uses RevG and RevJ for stereospecific spiroacetal formation. (Nat Chem Biol. , 2011) Curator's comment: 配列解析によりrevNのfunctionをEsteraseとしている。また、revE〜revNでPost-PKS modificationとしている。実験情報は無し。 Related Reference ACC O52270 PmId PMID 9464382: ( , ) Curator's comment: Blast 46th, id43%, 1e-48 Pseudomonas sp. B11-1_lipP Lipase クローニングして酵素精製、活性を調べている。 アミノ酸配列は、 Antarctic Moraxella TA144由来のLipase 2 や哺乳類hormone-sensitive lipaseなどのcold-adapted lipasesが持つGXSXG(GDSAG) motifを保存しており、おそらくActive siteはSerであると推測をしている。<=Oxzol_00010はGASAG(180-184)で保存されている。 また、Zn2+, Cu2+, Fe3+, Hg2+で活性阻害を受けることや、酵素の温度依存性に関しても調べている ACC Q8NKS0 PmId Curator's comment: Blast 96th, id39%, 2e-45 Pyrobaculum calidifontis_Pc-est Esterase 超好熱古細菌のesteraseを分離、アミノ酸配列を調べたところmammalian hormone-sensitive lipasesと30%の相同性があった。 lipase活性を調べたが、esteraseとの明確な差異が分からなかった。 carboxylesteraseとタイトルではしているが、最終的にはesteraseで落ち着いている。
- revC (Rever_00230, AB568601 52185-71039, +): polyketide synthase. 1.1 PKS
  modules and substrates: 0 methylmalonyl-CoA; 1 malonyl-CoA; 2 methylmalonyl-CoA; 3 malonyl-CoA
  domain order (lower case is inactive): KSQ - AT - ACP - KS - AT - dh - KR - ACP - KS - AT - DH - KR - ACP - KS - AT - DH - KR - ACP
  PMID 21642985: Reveromycin A biosynthesis uses RevG and RevJ for stereospecific spiroacetal formation. (Nat Chem Biol. , 2011) Curator's comment: Reveromycinの4つのPKS(RevA,RevB,RevC,RevD)は1つのloading moduleと12のextension moduleからなり、これらが恐らく13回の脱炭酸縮合反応を触媒する。 ΔrevCΔrevDでは、Reveromycinが全く生合成されなくなった。ΔrevCΔrevDにReveromycinの推定中間体を与えると、Reveromycinの生合成能が復活した。 従って、revCとrevDはReveromycinの生合成に不可欠である。 revAと登録されているが、本論文のrevCに相当すると推測される。
- revD (Rever_00240, AB568601 71116-92208, +): polyketide synthase. 1.1 PKS
  modules and substrates: 9 methylmalonyl-CoA; 10 malonyl-CoA; 11 methylmalonyl-CoA; 12 malonyl-CoA
  domain order (lower case is inactive): KS - AT - DH - KR - ACP - KS - AT - DH - KR - ACP - KS - AT - KR - ACP - KS - AT - DH - KR - ACP - TE
  PMID 21642985: Reveromycin A biosynthesis uses RevG and RevJ for stereospecific spiroacetal formation. (Nat Chem Biol. , 2011) Curator's comment: Reveromycinの4つのPKS(RevA,RevB,RevC,RevD)は1つのloading moduleと12のextension moduleからなり、これらが恐らく13回の脱炭酸縮合反応を触媒する。 ΔrevCΔrevDでは、Reveromycinが全く生合成されなくなった。ΔrevCΔrevDにReveromycinの推定中間体を与えると、Reveromycinの生合成能が復活した。 従って、revCとrevDはReveromycinの生合成に不可欠である。
- revU (Rever_00250, AB568601 92596-95367, +): putative LuxR family transcriptional regulator. 4.1 transcriptional regulator
  PMID 21642985: Reveromycin A biosynthesis uses RevG and RevJ for stereospecific spiroacetal formation. (Nat Chem Biol. , 2011) Curator's comment: 配列解析によりrevUのfunctionをTranscriptional regulatorとしている。PKSクラスターの中でどのように機能するかは予測されていない。実験情報は無し。 Related Reference ACC Q9ZGI0 NITE Pikro_00180 PmId PMID 11344155: Characterization and analysis of the PikD regulatory factor in the pikromycin biosynthetic pathway of Streptomyces venezuelae. (J Bacteriol. , 2001) PMID 18245260: Enhanced heterologous production of desosaminyl macrolides and their hydroxylated derivatives by overexpression of the pikD regulatory gene in Streptomyces venezuelae. (Appl Environ Microbiol. , 2008) PMID 26608164: Interspecies Complementation of the LuxR Family Pathway-Specific Regulator Involved in Macrolide Biosynthesis. (J Microbiol Biotechnol. , 2016) Curator's comment: BLAST id38% Streptomyces venezuelae putative transcriptional activator PikD -- [PMID: 11344155](2001) pikDは抗生物質産生に必須。pikD deletionによる抗生物質非産生は、plasmidによる相補で回復する。 PikDによって行使される調節のレベルを、pathway中間体の変換と、xylE reporter systemを使ったpromoter probingで見ている。 PikDが媒介する転写調節は、pikRII, pikAI, and desI の発現を調節するpromotersで起こるが、pikRI or pikCを調節するpromotersでは起こらない。 --- [PMID: 18245260](2008) S.venezuelae ATCC 15439のPKS genes deletion mutantにtylosin PKS genesを導入した株と、さらにpikDの追加コピーを入れた株での産物解析。 pikD追加があるとdesosaminyl tylactone産生が増えるので、PikDはdesosamine生合成gene clusterの発現をupregulateすると示唆される。また、2つのhydroxylate型desosaminyl tylactoneが新たにこの株から検出され、P450 hydroxylaseをコードするpikCの発現がPikDによっ
- Rever_00260 (Rever_00260, AB568601 96494-95517, -): 
  note: orf1
  PMID 21642985: Reveromycin A biosynthesis uses RevG and RevJ for stereospecific spiroacetal formation. (Nat Chem Biol. , 2011) Curator's comment: Δorf1及びΔorf(-1)はreveromycinの生産に影響しなかった。従って、これらの遺伝子はreveromycinの生産に関与していないと考えられる。また、これらの遺伝子の上流領域にあるorf(-2)-orf(-4)及び下流領域にあるorf(2)-orf(8)も、配列解析により、reveromycinの生合成に関与しないと予想される。
- Rever_00270 (Rever_00270, AB568601 96795-98486, +): 
  note: orf2
  PMID 21642985: Reveromycin A biosynthesis uses RevG and RevJ for stereospecific spiroacetal formation. (Nat Chem Biol. , 2011) Curator's comment: Δorf1及びΔorf(-1)はreveromycinの生産に影響しなかった。従って、これらの遺伝子はreveromycinの生産に関与していないと考えられる。また、これらの遺伝子の上流領域にあるorf(-2)-orf(-4)及び下流領域にあるorf(2)-orf(8)も、配列解析により、reveromycinの生合成に関与しないと予想される。
- Rever_00280 (Rever_00280, AB568601 98486-99700, +): 
  note: orf3
  PMID 21642985: Reveromycin A biosynthesis uses RevG and RevJ for stereospecific spiroacetal formation. (Nat Chem Biol. , 2011) Curator's comment: Δorf1及びΔorf(-1)はreveromycinの生産に影響しなかった。従って、これらの遺伝子はreveromycinの生産に関与していないと考えられる。また、これらの遺伝子の上流領域にあるorf(-2)-orf(-4)及び下流領域にあるorf(2)-orf(8)も、配列解析により、reveromycinの生合成に関与しないと予想される。
- Rever_00290 (Rever_00290, AB568601 99718-100890, +): 
  note: orf4
  PMID 21642985: Reveromycin A biosynthesis uses RevG and RevJ for stereospecific spiroacetal formation. (Nat Chem Biol. , 2011) Curator's comment: Δorf1及びΔorf(-1)はreveromycinの生産に影響しなかった。従って、これらの遺伝子はreveromycinの生産に関与していないと考えられる。また、これらの遺伝子の上流領域にあるorf(-2)-orf(-4)及び下流領域にあるorf(2)-orf(8)も、配列解析により、reveromycinの生合成に関与しないと予想される。
- Rever_00300 (Rever_00300, AB568601 100893-101957, +): 
  note: orf5
  PMID 21642985: Reveromycin A biosynthesis uses RevG and RevJ for stereospecific spiroacetal formation. (Nat Chem Biol. , 2011) Curator's comment: Δorf1及びΔorf(-1)はreveromycinの生産に影響しなかった。従って、これらの遺伝子はreveromycinの生産に関与していないと考えられる。また、これらの遺伝子の上流領域にあるorf(-2)-orf(-4)及び下流領域にあるorf(2)-orf(8)も、配列解析により、reveromycinの生合成に関与しないと予想される。
- Rever_00310 (Rever_00310, AB568601 101954-102976, +): 
  note: orf6
  PMID 21642985: Reveromycin A biosynthesis uses RevG and RevJ for stereospecific spiroacetal formation. (Nat Chem Biol. , 2011) Curator's comment: Δorf1及びΔorf(-1)はreveromycinの生産に影響しなかった。従って、これらの遺伝子はreveromycinの生産に関与していないと考えられる。また、これらの遺伝子の上流領域にあるorf(-2)-orf(-4)及び下流領域にあるorf(2)-orf(8)も、配列解析により、reveromycinの生合成に関与しないと予想される。
- Rever_00320 (Rever_00320, AB568601 102995-103888, +): 
  note: orf7
  PMID 21642985: Reveromycin A biosynthesis uses RevG and RevJ for stereospecific spiroacetal formation. (Nat Chem Biol. , 2011) Curator's comment: Δorf1及びΔorf(-1)はreveromycinの生産に影響しなかった。従って、これらの遺伝子はreveromycinの生産に関与していないと考えられる。また、これらの遺伝子の上流領域にあるorf(-2)-orf(-4)及び下流領域にあるorf(2)-orf(8)も、配列解析により、reveromycinの生合成に関与しないと予想される。

PKS Type: TypeI modular
Starter Unit: methylmalonyl-CoA
Chain Length: 13
Sugar Unit: none
Classification: Spiroacetal structure
Activity: Antifungal, Antiosteoclastic
Composition: reveromycin A: C36H52O11, Reveromycin

References
Reveromycin A biosynthesis uses RevG and RevJ for stereospecific spiroacetal formation. Takahashi S, Toyoda A, Sekiyama Y, Takagi H, Nogawa T, Uramoto M, Suzuki R, Koshino H, Kumano T, Panthee S, Dairi T, Ishikawa J, Ikeda H, Sakaki Y, Osada H. Nat Chem Biol. 7 (2011) 461-8, PMID 21642985
Structure-function analyses of cytochrome P450revI involved in reveromycin A biosynthesis and evaluation of the biological activity of its substrate, reveromycin T. Takahashi S, Nagano S, Nogawa T, Kanoh N, Uramoto M, Kawatani M, Shimizu T, Miyazawa T, Shiro Y, Osada H. J Biol Chem. 289 (2014) 32446-58, PMID 25258320
Chemical and biological studies of reveromycin A. Osada H. J Antibiot (Tokyo). 69 (2016) 723-730, PMID 27270304